IDH
Type: complex
Organism: Homo sapiens
Identifier: SIGNOR-C396
Members: IDH3B, IDH3A, IDH3G

Curated causal relations that act on it:
- IDH3A (Isocitrate dehydrogenase [NAD] subunit alpha, mitochondrial) is a component of IDH (complex).
  Evidence (PMID 28139779; Homo sapiens): Human NAD-dependent isocitrate dehydrogenase existing as the α2βγ heterotetramer, catalyzes the decarboxylation of isocitrate into α-ketoglutarate in the Krebs cycle, and is allosterically regulated by citrate, ADP and ATP.
- IDH3B (Isocitrate dehydrogenase [NAD] subunit beta, mitochondrial) is a component of IDH (complex).
  Evidence (PMID 28139779; Homo sapiens): Human NAD-dependent isocitrate dehydrogenase existing as the α2βγ heterotetramer, catalyzes the decarboxylation of isocitrate into α-ketoglutarate in the Krebs cycle, and is allosterically regulated by citrate, ADP and ATP.
- IDH3G (Isocitrate dehydrogenase [NAD] subunit gamma, mitochondrial) is a component of IDH (complex).
  Evidence (PMID 28139779; Homo sapiens): Human NAD-dependent isocitrate dehydrogenase existing as the α2βγ heterotetramer, catalyzes the decarboxylation of isocitrate into α-ketoglutarate in the Krebs cycle, and is allosterically regulated by citrate, ADP and ATP.